Total synthetic pathway towards salinosporamide A (4) by Nereus Pharmaceuticals
PMC3103133
